MNXR186652: reaction in the MetaNetX namespace

Reaction: alpha-L-arabinofuranose (MNXM735718) = 1-5-L-Arabinooligosaccharides (MNXM741622)
Not balanced or not checked.
Compounds:
- alpha-L-arabinofuranose (MNXM735718; chebi:28772), C5H10O5, charge 0, SMILES OC[C@@H]1O[C@@H](O)[C@H](O)[C@H]1O
- 1-5-L-Arabinooligosaccharides (MNXM741622; seedM:cpd21759), C30H48O25*2, charge 0, SMILES [*]OC[C@@H]1O[C@@H](OC[C@@H]2O[C@@H](OC[C@@H]3O[C@@H](OC[C@@H]4O[C@@H](OC[C@@H]5O[C@@H](OC[C@@H]6O[C@@H](O[*])[C@H](O)[C@H]6O)[C@H](O)[C@H]5O)[C@H](O)[C@H]4O)[C@H](O)[C@H]3O)[C@H](O)[C@H]2O)[C@H](O)[C@H]1O

The same reaction in each source database:
- ModelSEED rxn46038: 1-5-L-Arabinooligosaccharides = alpha-L-Arabinose
